Glycan: (GlcNAc)2 (Man)13 (Asn)1
KEGG glycan G11040

Properties
Mass: 2514.2 (Asn)
Composition: (GlcNAc)2 (Man)13 (Asn)1

Pathways
Various types of N-glycan biosynthesis (map00513)
Metabolic pathways (map01100)

Cross-references
CCSD
GlyTouCan: G72606LT
JCGGDB: JCGG-STR030566
